Organism: Homo sapiens

Regulation collected from pathway and interaction resources:
AR (Androgen receptor) regulates transcription of [this gene product] [HTRIdb; PMID 20610535]

Intercellular roles and location: ecm, secreted

Target: LYG1
Identifier: Q8N1E2
Protein name: Lysozyme g-like protein 1